Pathway figure: Neuroepithelial cell-transforming 1 promotes cardiac fibrosis via the Wnt/Beta-catenin signaling pathway
Paper: Neuroepithelial cell-transforming 1 promotes cardiac fibrosis via the Wnt/β-catenin signaling pathway. Tianyu Li, et al. iScience. 2023 Oct 20;26(10):107888. PMC10520536, GA1
Candidate Homo sapiens genes, from OCR of the figure and alias matching: GSK3B, AXIN1, AXIN2, CSNK1A1, CTNNB1, APC, PROC, FZD1, FZD10, FZD2, FZD3, FZD4, FZD5, FZD6, FZD7, FZD8, FZD9, PSMA1, PSMA2, PSMA3, PSMA4, PSMA5, PSMA6, PSMA7, PSMA8, PSMB1, PSMB10, PSMB2, PSMB3, PSMB4, PSMB5, PSMB6, PSMB7, PSMB8, PSMB9, PSMC1, PSMC2, PSMC3, PSMC4, PSMC5, PSMC6, PSMD1, PSMD10, PSMD11, PSMD12, PSMD13, PSMD14, PSMD2, PSMD3, PSMD4, PSMD5, PSMD6, PSMD7, PSMD8, PSMD9, PSME1, PSME2, PSME3, PSMF1, SEM1, USP5, TGFBR2, SMAD2, NET1, SLC6A2, SLC6A5, NTN1, TSPAN1, PRPF38B, SMAD3, COL1A1, ACTA1, COL6A1, COL6A2, COL6A3, COL6A5, COL6A6, COL7A1, COL8A1, COL8A2, COL9A1, COL9A2, COL9A3, COL10A1, COL11A1, COL11A2, COL12A1, COL13A1, COL14A1, COL15A1, COL16A1, COL17A1, COL18A1, COL19A1, COL20A1, COL21A1, COL22A1, COL23A1, COL24A1, COL25A1, COL26A1, COL27A1, COL28A1, COL1A2, COL4A1, COL4A2, COL4A3, COL4A4, COL4A5, COL4A6, COL5A1, COL5A2, COL5A3

Caption: Figure
